# atRetinoicAcid (made or released through ALDH1A1)
Organism: Homo sapiens

Receptors in cell-cell communication lists:
1. RARA+CRABP2: listed by CellPhoneDB v5; Signaling by Retinoic Acid; ligand-receptor
2. RARA+RXRA+CRABP2: listed by CellPhoneDB v5; Signaling by Retinoic Acid; ligand-receptor
3. RARB+CRABP2: listed by CellPhoneDB v5; Signaling by Retinoic Acid; ligand-receptor
4. RARB+RXRB+CRABP2: listed by CellPhoneDB v5; Signaling by Retinoic Acid; ligand-receptor
5. RARG+CRABP2: listed by CellPhoneDB v5; Signaling by Retinoic Acid; ligand-receptor
6. RARG+RXRG+CRABP2: listed by CellPhoneDB v5; Signaling by Retinoic Acid; ligand-receptor
7. RORB (Nuclear receptor ROR-beta): listed by CellPhoneDB v5; Signaling by Retinoic Acid; ligand-receptor
8. RXRA+CRABP2: listed by CellPhoneDB v5; Signaling by Retinoic Acid; ligand-receptor
9. RXRB+CRABP2: listed by CellPhoneDB v5; Signaling by Retinoic Acid; ligand-receptor
10. RXRG+CRABP2: listed by CellPhoneDB v5; Signaling by Retinoic Acid; ligand-receptor